Epha3 (MGI:MGI:99612)
GO-CAM causal activity model. Organism: Mus musculus.

Annotated activities:
- Epha3 has ephrin receptor activity; occurs in CNS neuron (sensu Vertebrata); occurs in forebrain [direct assay: PMID 15145949]
- Epha3 acts causally upstream of or within negative regulation of neuron projection development [direct assay: PMID 19505147]
- Epha3 acts causally upstream of or within cellular response to follicle-stimulating hormone stimulus [direct assay: PMID 23242526]
- Epha3 acts causally upstream of or within regulation of cell migration [genetic interaction: PMID 19505147]
- Epha3 has protein binding; input Nck1 [physical interaction: PMID 19505147]